H+ (part 7 of 9)
KEGG compound C00080

Reactions
* 4-(Methylnitrosamino)-1-(3-pyridyl)-1-butanol + Oxygen + NADPH + H+ <=> 1-(Methylnitrosoamino)-4-(3-pyridinyl)-1,4-butanediol + H2O + NADP+ (R09424, EC 1.14.14.1, 1.14.14.-)
* 4-(Methylnitrosamino)-1-(3-pyridyl)-1-butanol + Oxygen + NADPH + H+ <=> alpha-[3-[(Hydroxymethyl)nitrosoamino]propyl]-3-pyridinemethanol + H2O + NADP+ (R09425, EC 1.14.14.1, 1.14.14.-)
* 7,12-Dimethylbenz[a]anthracene + Oxygen + NADPH + H+ <=> 7-Hydroxymethyl-12-methylbenz[a]anthracene + H2O + NADP+ (R09441, EC 1.14.14.-)
* 7,12-Dimethylbenz[a]anthracene + Oxygen + NADPH + H+ <=> 7,12-Dimethylbenz[a]anthracene 5,6-oxide + H2O + NADP+ (R09442, EC 1.14.14.1)
* 2 Nitric oxide + NADPH + H+ <=> Nitrous oxide + NADP+ + H2O (R09446, EC 1.7.1.14)
* D-Glucuronate + NAD+ + H2O <=> D-Glucarate + NADH + H+ (R09447)
* trans-2,3-Dehydroacyl-CoA + NADPH + H+ <=> Long-chain acyl-CoA + NADP+ (R09449, EC 1.3.1.93)
* 9,10-Epoxystearate + NADPH + Oxygen + H+ <=> 9,10-Epoxy-18-hydroxystearate + NADP+ + H2O (R09453, EC 1.14.-.-)
* Docosanoic acid + NADPH + Oxygen + H+ <=> 22-Hydroxydocosanoate + NADP+ + H2O (R09454, EC 1.14.-.-)
* 16-Hydroxypalmitate + NADPH + Oxygen + H+ <=> 10,16-Dihydroxyhexadecanoic acid + NADP+ + H2O (R09460, EC 1.14.-.-)
* 9,10-Dihydroxystearate + NADPH + Oxygen + H+ <=> 9,10,18-Trihydroxystearate + NADP+ + H2O (R09461, EC 1.14.-.-)
* Long-chain acyl-CoA + 2 NADPH + 2 H+ <=> Primary alcohol + 2 NADP+ + CoA (R09470, EC 1.2.1.84)
* 6-Hydroxy-3-succinoylpyridine + 2 NADH + 2 H+ + Oxygen <=> 2,5-Dihydroxypyridine + Succinate semialdehyde + 2 NAD+ + H2O (R09472, EC 1.14.13.163)
* Nicotinate + H2O + 2 Ferricytochrome <=> 6-Hydroxynicotinate + 2 Ferrocytochrome + 2 H+ (R09473, EC 1.17.2.1)
* Xylitol + NAD+ <=> D-Xylose + NADH + H+ (R09477, EC 1.1.1.307, 1.1.1.430)
* 2-Hydroxyethylphosphonate + NAD+ <=> Phosphonoacetaldehyde + NADH + H+ (R09478, EC 1.1.1.309)
* Primary alcohol + 2 Oxidized azurin <=> Aldehyde + 2 Reduced azurin + 2 H+ (R09480, EC 1.1.9.1)
* Long-chain aldehyde + Acyl-carrier protein + NAD+ <=> Long-chain acyl-[acyl-carrier protein] + NADH + H+ (R09484, EC 1.2.1.80)
* Long-chain aldehyde + Acyl-carrier protein + NADP+ <=> Long-chain acyl-[acyl-carrier protein] + NADPH + H+ (R09485, EC 1.2.1.80)
* Oxalate + 2 Oxidized ferredoxin <=> 2 CO2 + 2 Reduced ferredoxin + 2 H+ (R09486, EC 1.2.7.10)
* 2 Menaquinol + Oxygen + n H+ <=> 2 Menaquinone + 2 H2O + n H+ (R09492, EC 7.1.1.5)
* Dimethyl sulfoxide + H2O + NAD+ <=> Dimethyl sulfone + NADH + H+ (R09498, EC 1.8.1.17)
* Hydrogen sulfide + 2 Ferricytochrome c <=> Sulfur + 2 Ferrocytochrome c + 2 H+ (R09499, EC 1.8.2.3)
* Dimethyl sulfide + 2 Ferricytochrome c2 + H2O <=> Dimethyl sulfoxide + 2 Ferrocytochrome c2 + 2 H+ (R09500, EC 1.8.2.4)
* 2 Reduced ferredoxin + Thioredoxin disulfide + 2 H+ <=> 2 Oxidized ferredoxin + Thioredoxin (R09502, EC 1.8.7.2)
* 2 Hydrogen + NAD+ + 2 Oxidized ferredoxin <=> 5 H+ + NADH + 2 Reduced ferredoxin (R09508, EC 1.12.1.4)
* Carboxybiotinyl-[protein] + H+ <=> Biotinyl-[protein] + CO2 (R09509, EC 7.2.4.1)
* Carbazole + NADPH + H+ + Oxygen <=> 2'-Aminobiphenyl-2,3-diol + NADP+ (R09512, EC 1.14.12.22)
* Methanesulfonic acid + NADH + H+ + Oxygen <=> Formaldehyde + NAD+ + Sulfite + H2O (R09513, EC 1.14.13.111)
* Urate + NADH + H+ + Oxygen <=> 5-Hydroxyisourate + NAD+ + H2O (R09514, EC 1.14.13.113)
* Calcitriol + 2 Reduced adrenal ferredoxin + 2 H+ + Oxygen <=> Calcitetrol + 2 Oxidized adrenal ferredoxin + H2O (R09515, EC 1.14.15.16)
* Calcidiol + 2 Reduced adrenal ferredoxin + 2 H+ + Oxygen <=> Secalciferol + 2 Oxidized adrenal ferredoxin + H2O (R09516, EC 1.14.15.16)
* FAD + NADPH + H+ <=> FADH2 + NADP+ (R09520, EC 1.5.1.30, 1.5.1.45)
* S-Adenosyl-L-methionine + Iodide + H+ <=> S-Adenosyl-L-homocysteine + Methyl iodide (R09523, EC 2.1.1.165)
* Acetoin + CoA + NAD+ <=> Acetaldehyde + Acetyl-CoA + NADH + H+ (R09524, EC 2.3.1.190)
* S-Adenosylmethioninamine + Spermidine <=> 5'-Methylthioadenosine + Thermospermine + H+ (R09531, EC 2.5.1.79)
* 2 Fe2+ + NADP+ + H+ <=> 2 Fe3+ + NADPH (R09541, EC 1.16.1.9)
* D-Arabinitol 1-phosphate + NAD+ <=> D-Xylulose 5-phosphate + NADH + H+ (R09544, EC 1.1.1.301)
* (R)-2,3-Dihydroxypropane-1-sulfonate + 2 NAD+ + H2O <=> (2R)-3-Sulfolactate + 2 NADH + 2 H+ (R09545, EC 1.1.1.308)
* 3,4-Didehydroadipyl-CoA semialdehyde + NADP+ + H2O <=> 3,4-Didehydroadipyl-CoA + NADPH + H+ (R09554, EC 1.2.1.77)
* Benzoyl-CoA + NADPH + H+ + Oxygen <=> 2,3-Epoxy-2,3-dihydrobenzoyl-CoA + NADP+ + H2O (R09555, EC 1.14.13.208)
* Sulfoacetaldehyde + CoA + NADP+ <=> Sulfoacetyl-CoA + NADPH + H+ (R09557, EC 1.2.1.81)
* 2 Glutathione amide + NAD+ <=> Glutathione amide disulfide + NADH + H+ (R09561, EC 1.8.1.16)
* Cl- + Hydrogen peroxide + H+ <=> Hypochlorous acid + H2O (R09564, EC 1.11.2.2)
* 3,4-Bis(7-chloroindol-3-yl)pyrrole-2,5-dicarboxylate + 4 Oxygen + 4 NADH + 4 H+ <=> Dichloroarcyriaflavin A + 2 CO2 + 6 H2O + 4 NAD+ (R09567, EC 1.13.12.17)
* L-Tryptophan + FADH2 + Cl- + Oxygen + H+ <=> 7-Chloro-L-tryptophan + FAD + 2 H2O (R09570, EC 1.14.19.9)
* Pyrrole-2-carboxylate + NADH + H+ + Oxygen <=> 5-Hydroxypyrrole-2-carboxylate + NAD+ + H2O (R09586, EC 1.14.13.130)
* Reduced flavin + NAD+ <=> Flavin + NADH + H+ (R09662, EC 1.5.1.36)
* Butanoyl-CoA + NADP+ <=> Crotonoyl-CoA + NADPH + H+ (R09738, EC 1.3.1.86)
* beta-Carotene + 4 Reduced ferredoxin + 2 H+ + 2 Oxygen <=> Zeaxanthin + 4 Oxidized ferredoxin + 2 H2O (R09747, EC 1.14.15.24)
* FADH2 + NAD+ <=> FAD + NADH + H+ (R09748, EC 1.5.1.36, 1.5.1.37)
* Reduced coenzyme F420 + NADP+ <=> Coenzyme F420 + NADPH + H+ (R09749, EC 1.5.1.40)
* Reduced riboflavin + NAD+ <=> Riboflavin + NADH + H+ (R09750, EC 1.5.1.36, 1.5.1.41)
* Versicolorone + NADP+ <=> 1'-Hydroxyversicolorone + NADPH + H+ (R09756, EC 1.1.1.353)
* LysW-gamma-L-alpha-aminoadipyl 6-phosphate + NADPH + H+ <=> LysW-gamma-L-alpha-aminoadipate 6-semialdehyde + NADP+ + Orthophosphate (R09777, EC 1.2.1.103)
* 4'-Apo-beta,psi-caroten-4'-al + NAD+ + H2O <=> Neurosporaxanthin + NADH + H+ (R09783, EC 1.2.1.82)
* Dimethyl sulfide + Oxygen + NADH + H+ <=> Methanethiol + Formaldehyde + NAD+ + H2O (R09786, EC 1.14.13.131)
* Arsenite + H2O + 2 Ferricytochrome c <=> Arsenate ion + 2 Ferrocytochrome c + 2 H+ (R09787, EC 1.20.2.1, 1.20.9.1)
* L-Aspartate 4-semialdehyde + NAD+ + H2O <=> L-Aspartate + NADH + H+ (R09805, EC 1.2.1.-)
* Raucaffrinoline + NADP+ <=> Perakine + NADPH + H+ (R09806, EC 1.1.1.317)
* Pentalenene + 2 Reduced ferredoxin + 2 H+ + Oxygen <=> Pentalen-13-ol + 2 Oxidized ferredoxin + H2O (R09812, EC 1.14.15.32, 1.14.13.133)
* Pentalen-13-ol + 2 Reduced ferredoxin + 2 H+ + Oxygen <=> Pentalen-13-al + 2 Oxidized ferredoxin + 2 H2O (R09813, EC 1.14.15.32, 1.14.13.133)
* Pentalenene + 4 Reduced ferredoxin + 4 H+ + 2 Oxygen <=> Pentalen-13-al + 4 Oxidized ferredoxin + 3 H2O (R09814, EC 1.14.15.32)
* 1-Hydroxy-2-naphthoate + NADPH + H+ + Oxygen <=> Naphthalene-1,2-diol + NADP+ + H2O + CO2 (R09818, EC 1.14.13.135)
* 3-Oxo-5,6-dehydrosuberyl-CoA semialdehyde + NADP+ + H2O <=> 3-Oxo-5,6-dehydrosuberyl-CoA + NADPH + H+ (R09820, EC 1.2.1.91)
* L-Tyrosine + H2O + NAD+ <=> 3-(4-Hydroxyphenyl)pyruvate + Ammonia + NADH + H+ (R09830, EC 1.4.1.20)
* Phenylacetyl-CoA + Oxygen + NADPH + H+ <=> 2-(1,2-Epoxy-1,2-dihydrophenyl)acetyl-CoA + H2O + NADP+ (R09838, EC 1.14.13.149)
* Cholest-4-en-3-one + 2 Reduced ferredoxin + 2 H+ + Oxygen <=> (25S)-26-Hydroxycholest-4-en-3-one + 2 Oxidized ferredoxin + H2O (R09859, EC 1.14.15.29)
* Androsta-1,4-diene-3,17-dione + 2 Reduced ferredoxin + 2 H+ + Oxygen <=> 9alpha-Hydroxyandrosta-1,4-diene-3,17-dione + 2 Oxidized ferredoxin + H2O (R09860, EC 1.14.15.30)
* Taxa-4(20),11(12)-dien-5alpha-acetoxy-10beta-ol + Oxygen + NADPH + H+ <=> 10beta,14beta-Dihydroxytaxa-4(20),11-dien-5alpha-yl acetate + NADP+ + H2O (R09867, EC 1.14.13.146)
* Cholesterol + NAD+ <=> Cholest-4-en-3-one + NADH + H+ (R09920, EC 1.1.1.145, 5.3.3.1)
* (6E)-8-Hydroxygeraniol + NADP+ <=> (6E)-8-Hydroxygeranial + NADPH + H+ (R09926, EC 1.1.1.324)
* (6E)-8-Hydroxygeranial + NADP+ <=> (6E)-8-Oxogeranial + NADPH + H+ (R09927, EC 1.1.1.324)
* (6E)-8-Hydroxygeraniol + NADP+ <=> (6E)-8-Oxogeraniol + NADPH + H+ (R09928, EC 1.1.1.324)
* (6E)-8-Oxogeraniol + NADP+ <=> (6E)-8-Oxogeranial + NADPH + H+ (R09929, EC 1.1.1.324)
* Eugenol + Carboxylate + NADP+ <=> Coniferyl ester + NADPH + H+ (R09930, EC 1.1.1.318)
* Isoeugenol + Acetate + NADP+ <=> Coniferyl acetate + NADPH + H+ (R09931, EC 1.1.1.319)
* (S)-Benzoin + NADP+ <=> Benzil + NADPH + H+ (R09932, EC 1.1.1.320)
* (R)-Benzoin + NADP+ <=> Benzil + NADPH + H+ (R09933, EC 1.1.1.321)
* (+)-Sabinene + NADPH + H+ + Oxygen <=> (+)-cis-Sabinol + NADP+ + H2O (R09935, EC 1.14.13.153)
* Lupanine + 2 Ferricytochrome c + H2O <=> 17-Hydroxylupanine + 2 Ferrocytochrome c + 2 H+ (R09938, EC 1.17.2.2)
* 1D-chiro-Inositol + NAD+ <=> 1-Keto-D-chiro-inositol + NADH + H+ (R09951, EC 1.1.1.369)
* scyllo-Inositol + NAD+ <=> 2,4,6/3,5-Pentahydroxycyclohexanone + NADH + H+ (R09953, EC 1.1.1.370)
* scyllo-Inositol + NADP+ <=> 2,4,6/3,5-Pentahydroxycyclohexanone + NADPH + H+ (R09954, EC 1.1.1.371, 1.1.1.-)
* Epiandrosterone + NAD+ <=> 5alpha-Androstane-3,17-dione + NADH + H+ (R09956, EC 1.1.1.51)
* Dehydroepiandrosterone + NAD+ <=> 5-Androstene-3,17-dione + NADH + H+ (R09957, EC 1.1.1.51)
* (Z)-3-Ureidoacrylate peracid + NADH + H+ <=> Ureidoacrylate + NAD+ + H2O (R09981)
* (-)-endo-Fenchol + NAD+ <=> (1S,4R)-(+)-Fenchone + NADH + H+ (R09984, EC 1.1.1.322)
* (-)-endo-Fenchol + NADP+ <=> (1S,4R)-(+)-Fenchone + NADPH + H+ (R09985, EC 1.1.1.322)
* (+)-Thujan-3-ol + NAD+ <=> (+)-Thujan-3-one + NADH + H+ (R09986, EC 1.1.1.323)
* (+)-Thujan-3-ol + NADP+ <=> (+)-Thujan-3-one + NADPH + H+ (R09987, EC 1.1.1.323)
* 10-Hydroxy-alpha-humulene + NAD+ <=> Zerumbone + NADH + H+ (R09988, EC 1.1.1.326)
* L-threo-7,8-Dihydrobiopterin + NADP+ <=> Sepiapterin + NADPH + H+ (R09989, EC 1.1.1.325)
* L-threo-Tetrahydrobiopterin + 2 NADP+ <=> 6-Pyruvoyltetrahydropterin + 2 NADPH + 2 H+ (R09990, EC 1.1.1.325)
* (2R,3R)-3-Methylornithinyl-N6-lysine + NAD+ + H2O <=> (2R,3R)-3-Methylglutamyl-5-semialdehyde-N6-lysine + Ammonia + NADH + H+ (R10012, EC 1.4.1.-)
* Narcotine hemiacetal + NAD+ <=> alpha-Narcotine + NADH + H+ (R10020, EC 1.1.1.415)
* (+)-exo-5-Hydroxycamphor + NAD+ <=> (+)-Bornane-2,5-dione + NADH + H+ (R10021, EC 1.1.1.327)
* (Z)-2-Methylbutanal oxime + NADPH + H+ + Oxygen <=> (2R)-2-Hydroxy-2-methylbutanenitrile + NADP+ + 2 H2O (R10036)
* (Z)-2-Methylpropanal oxime + NADPH + H+ + Oxygen <=> Acetone cyanohydrin + NADP+ + 2 H2O (R10038)
* Benzene + Oxygen + NADH + H+ <=> Phenol + NAD+ + H2O (R10042, EC 1.14.13.244)
* Phenol + Oxygen + NADH + H+ <=> Catechol + NAD+ + H2O (R10043, EC 1.14.13.244)
* [(1R)-2,2,3-Trimethyl-5-oxocyclopent-3-enyl]acetyl-CoA + Oxygen + NADPH + H+ <=> [(2R)-3,3,4-Trimethyl-6-oxo-3,6-dihydro-1H-pyran-2-yl]acetyl-CoA + NADP+ + H2O (R10044, EC 1.14.13.160)
* (+)-Camphor + NADPH + H+ + Oxygen <=> (+)-6-exo-Hydroxycamphor + NADP+ + H2O (R10045, EC 1.14.13.161)
* Reduced putidaredoxin + NAD+ <=> Oxidized putidaredoxin + NADH + H+ (R10048, EC 1.18.1.5)
* (2R,3S)-3-Isopropylmalate + NAD+ <=> 4-Methyl-2-oxopentanoate + CO2 + NADH + H+ (R10052, EC 1.1.1.85)
* L-Lysine + NAD+ <=> (S)-2,3,4,5-Tetrahydropyridine-2-carboxylate + NADH + H+ + Ammonia (R10054, EC 1.4.1.18)
* 4,4-Dimethyl-5alpha-cholest-7-en-3beta-ol + 6 Ferrocytochrome b5 + 3 Oxygen + 6 H+ <=> 3beta-Hydroxy-4beta-methyl-5alpha-cholest-7-ene-4alpha-carboxylate + 6 Ferricytochrome b5 + 4 H2O (R10057, EC 1.14.18.9)
* Magnesium protoporphyrin monomethyl ester + 3 NADPH + 3 H+ + 3 Oxygen <=> Divinylprotochlorophyllide + 3 NADP+ + 5 H2O (R10068, EC 1.14.13.81)
* Zeaxanthin + 4 Reduced ferredoxin + 4 H+ + 2 Oxygen <=> Violaxanthin + 4 Oxidized ferredoxin + 2 H2O (R10070, EC 1.14.15.21)
* (+)-epi-Isozizaene + 4 Reduced [2Fe-2S] ferredoxin + 4 H+ + 2 Oxygen <=> Albaflavenone + 4 Oxidized [2Fe-2S] ferredoxin + 3 H2O (R10072, EC 1.14.15.39, 1.14.13.106)
* (11R)-Dihydroartemisinic aldehyde + NADP+ <=> Artemisinic aldehyde + NADPH + H+ (R10075, EC 1.3.1.92)
* Cyanate + HCO3- + H+ <=> Ammonia + 2 CO2 (R10079, EC 4.2.1.104)
* Chlorophyllide + 2 Oxygen + 2 NADPH + 2 H+ <=> Chlorophyllide b + 3 H2O + 2 NADP+ (R10080, EC 1.14.13.122)
* L-Glutamate + 2 Oxidized ferredoxin + H2O <=> Ammonia + 2-Oxoglutarate + 2 Reduced ferredoxin + 2 H+ (R10086, EC 1.4.7.1)
* HCO3- + H+ <=> CO2 + H2O (R10092, EC 4.2.1.1)
* Pseudooxynicotine + H2O + 2 Ferricytochrome c <=> 4-Oxo-1-(3-pyridyl)-1-butanone + Methylamine + 2 Ferrocytochrome c + 2 H+ (R10103, EC 1.4.2.3)
* Long-chain acyl-CoA + 2 NADPH + 2 H+ <=> Long-chain alcohol + 2 NADP+ + CoA (R10104, EC 1.2.1.84)
* 4-Oxo-1-(3-pyridyl)-1-butanone + NADP+ + H2O <=> 3-Succinoylpyridine + NADPH + H+ (R10105, EC 1.2.1.83)
* 2 L-Arginine + 3 NADH + 3 H+ + 4 Oxygen <=> 2 L-Citrulline + 2 Nitric oxide + 3 NAD+ + 4 H2O (R10106)
* L-Arginine + Oxygen + NADH + H+ <=> N(omega)-Hydroxyarginine + NAD+ + H2O (R10107)
* 2 N(omega)-Hydroxyarginine + NADH + H+ + 2 Oxygen <=> 2 L-Citrulline + 2 Nitric oxide + NAD+ + 2 H2O (R10108)
* trans,octacis-Decaprenylphospho-beta-D-arabinofuranose + NAD+ <=> trans,octacis-Decaprenylphospho-beta-D-erythro-pentofuranosid-2-ulose + NADH + H+ (R10113, EC 1.1.1.333)
* Ecgonine methyl ester + NADP+ <=> Ecgonone methyl ester + NADPH + H+ (R10114, EC 1.1.1.334)
* 3-Ketoglutaryl-[acp] methyl ester + NADPH + H+ <=> 3-Hydroxyglutaryl-[acp] methyl ester + NADP+ (R10116, EC 1.1.1.100)
* Enoylglutaryl-[acp] methyl ester + NADPH + H+ <=> Glutaryl-[acp] methyl ester + NADP+ (R10118, EC 1.3.1.10)
* 3-Ketopimeloyl-[acp] methyl ester + NADPH + H+ <=> 3-Hydroxypimeloyl-[acp] methyl ester + NADP+ (R10120, EC 1.1.1.100)
* Enoylpimeloyl-[acp] methyl ester + NADPH + H+ <=> Pimeloyl-[acyl-carrier protein] methyl ester + NADP+ (R10122, EC 1.3.1.10)
* beta-Citronellol + NAD+ <=> (R)-(+)-Citronellal + NADH + H+ (R10125, EC 1.1.1.-)
* (-)-Citronellol + NAD+ <=> (S)-(-)-Citronellal + NADH + H+ (R10126, EC 1.1.1.-)
* Biotin sulfoxide + NADPH + H+ <=> Biotin + NADP+ + H2O (R10127, EC 1.-.-.-)
* Chanoclavine-I + NAD+ <=> Chanoclavine-I aldehyde + NADH + H+ (R10128, EC 1.1.1.332)
* Secoisolariciresinol + 2 NAD+ <=> Matairesinol + 2 NADH + 2 H+ (R10129, EC 1.1.1.331)
* 2-Deoxy-scyllo-inosamine + NADP+ <=> 3-Amino-2,3-dideoxy-scyllo-inosose + NADPH + H+ (R10130, EC 1.1.1.329)
* 3,3'-Bipyridine-2,2',5,5',6,6'-hexol + NAD+ <=> Blue pigment + NADH + H+ (R10131, EC 1.1.1.328)
* 3,3'-Bipyridine-2,2',5,5',6,6'-hexol + NADP+ <=> Blue pigment + NADPH + H+ (R10132, EC 1.1.1.328)
* UDP-N-acetyl-2-amino-2-deoxy-D-glucuronate + NAD+ <=> UDP-2-acetamido-2-deoxy-alpha-D-ribo-hex-3-uluronate + NADH + H+ (R10140, EC 1.1.1.335)
* Sulfite + 3 NADH + 3 H+ <=> Hydrogen sulfide + 3 NAD+ + 3 H2O (R10146)
* Thiosulfate + 5 H2O + 8 Ferricytochrome c <=> 2 Sulfate + 8 Ferrocytochrome c + 10 H+ (R10151)
* 1-Deoxy-11-oxopentalenate + NADPH + H+ + Oxygen <=> Pentalenolactone D + NADP+ + H2O (R10154, EC 1.14.13.170)
* 1-Deoxy-11-oxopentalenate + NADPH + H+ + Oxygen <=> Neopentalenolactone D + NADP+ + H2O (R10155, EC 1.14.13.171)
* 1-Deoxy-11beta-hydroxypentalenate + NAD+ <=> 1-Deoxy-11-oxopentalenate + NADH + H+ (R10156, EC 1.1.1.340)
* 2 Reduced adrenal ferredoxin + NADP+ + H+ <=> 2 Oxidized adrenal ferredoxin + NADPH (R10159, EC 1.18.1.2, 1.18.1.6)
* Propanoyl-CoA + NAD+ <=> Propenoyl-CoA + NADH + H+ (R10161, EC 1.3.1.95)
* Pentalenolactone F + Oxygen + 2 Reduced ferredoxin + 2 H+ <=> Pentalenolactone + 2 Oxidized ferredoxin + 2 H2O (R10162, EC 1.14.19.8)
* Festuclavine + NAD+ <=> 6,8-Dimethyl-6,7-didehydroergoline + NADH + H+ (R10163, EC 1.5.1.44)
* Hydroxylamine + H2O + 4 Ferricytochrome c <=> Nitrite + 4 Ferrocytochrome c + 5 H+ (R10164, EC 1.7.2.6)
* Hydroxylamine + 3 Ferricytochrome c <=> Nitric oxide + 3 Ferrocytochrome c + 3 H+ (R10165, EC 1.7.2.9)
* Indolepyruvate + NADPH + H+ + Oxygen <=> Indole-3-acetate + NADP+ + H2O + CO2 (R10181, EC 1.14.13.168)
* (S)-2-Hydroxyacid + NAD+ <=> 2-Oxo acid + NADH + H+ (R10189, EC 1.1.1.337, 1.1.1.375)
* dTDP-6-deoxy-beta-L-talose + NAD+ <=> dTDP-4-dehydro-beta-L-rhamnose + NADH + H+ (R10190, EC 1.1.1.339, 1.1.1.344)
* C30 Botryococcene + NADP+ + Diphosphate <=> Presqualene diphosphate + NADPH + H+ (R10194, EC 1.3.1.97)
* Furfural + NADH + H+ <=> Furfuryl alcohol + NAD+ (R10217, EC 1.1.1.-)
* 5-Hydroxymethyl-2-furaldehyde + NADH + H+ <=> 5-Hydroxymethylfurfuryl alcohol + NAD+ (R10218, EC 1.1.1.-)
* 6-Phospho-D-gluconate + NAD+ <=> D-Ribulose 5-phosphate + CO2 + NADH + H+ (R10221, EC 1.1.1.343, 1.1.1.351)
* (R)-2-Hydroxyacid + NAD+ <=> 2-Oxo acid + NADH + H+ (R10222, EC 1.1.1.345)
* Lariciresinol + NADP+ <=> (+)-Pinoresinol + NADPH + H+ (R10225, EC 1.23.1.1)
* Secoisolariciresinol + NADP+ <=> Lariciresinol + NADPH + H+ (R10226, EC 1.23.1.2)
* (-)-Lariciresinol + NADP+ <=> (-)-Pinoresinol + NADPH + H+ (R10227, EC 1.23.1.3)
* (+)-Secoisolariciresinol + NADP+ <=> (-)-Lariciresinol + NADPH + H+ (R10228, EC 1.23.1.4)
* Agroclavine + NADP+ <=> 6,8-Dimethyl-6,7,8,9-tetradehydroergoline + NADPH + H+ (R10229, EC 1.5.1.46)
* Hydroxylamine + Oxygen <=> Nitrite + H2O + H+ (R10230, EC 1.7.3.6)
* 5alpha-Androstane-3,17-dione + NADP+ <=> Androstenedione + NADPH + H+ (R10242, EC 1.3.1.22)
* Coniferyl acetate + NADPH + H+ <=> Eugenol + NADP+ + Acetate (R10248, EC 1.1.1.318)
* Coumaryl acetate + NADPH + H+ <=> Chavicol + NADP+ + Acetate (R10249, EC 1.1.1.318)
* Choline <=> Trimethylamine + Acetaldehyde + H+ (R10285, EC 4.3.99.4)
* Coumaryl acetate + NADPH + H+ <=> Isochavicol + Acetate + NADP+ (R10289, EC 1.1.1.319)
* S-(Hydroxymethyl)mycothiol + NAD+ + H2O <=> Formate + Mycothiol + NADH + H+ (R10301, EC 1.1.1.306)
* Geraniol + NAD+ <=> Geranial + NADH + H+ (R10308, EC 1.1.1.347)
* (1'S)-Averantin + NADP+ <=> Norsolorinic acid + NADPH + H+ (R10309, EC 1.1.1.349)
* (1'S,5'S)-5'-Hydroxyaverantin + NAD+ <=> 5'-Oxoaverantin + NADH + H+ (R10310, EC 1.1.1.352)
* (1'S,5'R)-5'-Hydroxyaverantin + NAD+ <=> 5'-Oxoaverantin + NADH + H+ (R10311, EC 1.1.1.352)
* Cyclo(L-tyrosyl-L-tyrosyl) + 2 Reduced ferredoxin + 2 H+ + Oxygen <=> Mycocyclosin + 2 Oxidized ferredoxin + 2 H2O (R10323, EC 1.14.19.70, 1.14.21.9)
* 2,3-Bis-(O-phytanyl)-sn-glycerol 1-phosphate + 8 NAD+ <=> 2,3-Bis-(O-geranylgeranyl)-sn-glycerol 1-phosphate + 8 NADH + 8 H+ (R10325, EC 1.3.1.101)
* 2,3-Bis-(O-phytanyl)-sn-glycerol 1-phosphate + 8 NADP+ <=> 2,3-Bis-(O-geranylgeranyl)-sn-glycerol 1-phosphate + 8 NADPH + 8 H+ (R10326, EC 1.3.1.101)
* 5,6,7,8-Tetrahydromethanopterin + NAD+ <=> 7,8-Dihydromethanopterin + NADH + H+ (R10332, EC 1.5.1.47)
* 3-Geranylgeranylindole + Oxygen + NADPH + H+ <=> 10,11-Epoxy-3-geranylgeranylindole + NADP+ + H2O (R10350, EC 1.14.13.-)
* Emindole SB + Oxygen + NADPH + H+ <=> 14,15-Epoxyemindole SB + NADP+ + H2O (R10351, EC 1.14.13.-)
* Paspaline B + NADPH + H+ + Oxygen <=> 12-Demethyl-11,12-dehydropaspaline + NADP+ + H2O + Formate (R10356, EC 1.14.13.-)
* 12-Demethyl-11,12-dehydropaspaline + Oxygen + NADPH + H+ <=> beta-PC-M6 + NADP+ + H2O (R10357, EC 1.14.13.-)
* beta-PC-M6 + Oxygen + NADPH + H+ <=> 13-Desoxypaxilline + NADP+ + 2 H2O (R10358, EC 1.14.13.-)
* 13-Desoxypaxilline + NADPH + H+ + Oxygen <=> Paxilline + NADP+ + H2O (R10359, EC 1.14.13.-)
* 13-Desoxypaxilline + NADPH + Oxygen + H+ <=> Paspalicine + NADP+ + 2 H2O (R10361)
* Paspalicine + Oxygen + NADPH + H+ <=> Paspalinine + NADP+ + H2O (R10362, EC 1.14.13.-)
* 13-Desoxyterpendole I + NADPH + H+ + Oxygen <=> Terpendole I + NADP+ + H2O (R10366, EC 1.14.13.-)
* 20,21-Diprenylterpendole I + 3 Oxygen + 3 NADPH + 3 H+ <=> Lolitriol + 3 NADP+ + 4 H2O (R10367, EC 1.14.13.-)
* Lolitrem E + NADPH + Oxygen + H+ <=> Lolitrem B + NADP+ + 2 H2O (R10368, EC 1.14.21.-)
* Paspaline + 2 NADPH + 2 H+ + 2 Oxygen <=> Paspaline B + 2 NADP+ + 3 H2O (R10371, EC 1.14.13.-)
* Paspaline + Oxygen + NADPH + H+ <=> Terpendole E + NADP+ + H2O (R10373, EC 1.14.13.-)
* Terpendole E + 4 NADPH + 4 Oxygen + 4 H+ <=> 13-Desoxyterpendole I + Formate + 4 NADP+ + 5 H2O (R10376, EC 1.14.13.-)
* 12-Demethyl-11,12-dehydropaspaline + 3 Oxygen + 3 NADPH + 3 H+ <=> Terpendole I + 3 NADP+ + 3 H2O (R10379, EC 1.14.13.-)
* Terpendole J + NADPH + Oxygen + H+ <=> Terpendole C + NADP+ + 2 H2O (R10381, EC 1.14.21.-)
* Versiconol acetate + NADP+ <=> Versiconal hemiacetal acetate + NADPH + H+ (R10399, EC 1.1.1.353)
* Versiconol + NADP+ <=> Versiconal + NADPH + H+ (R10400, EC 1.1.1.353)
* (2E,6E)-Farnesol + NAD+ <=> 2-trans,6-trans-Farnesal + NADH + H+ (R10412, EC 1.1.1.354)
* Kanamycin A + NADP+ <=> 2'-Dehydrokanamycin A + NADPH + H+ (R10417, EC 1.1.1.355)
* (S)-2-Chloropropanoate + NADP+ <=> 2-Chloroacrylate + NADPH + H+ (R10418, EC 1.3.1.103)
* Hydrogen sulfide + NAD+ <=> Sulfur + NADH + H+ (R10419, EC 1.8.1.18)
* GDP-beta-L-colitose + NAD+ <=> GDP-4-dehydro-3,6-dideoxy-alpha-D-mannose + NADH + H+ (R10420, EC 1.1.1.356)
* GDP-beta-L-colitose + NADP+ <=> GDP-4-dehydro-3,6-dideoxy-alpha-D-mannose + NADPH + H+ (R10421, EC 1.1.1.356)
* 3alpha-Hydroxysteroid + NAD+ <=> 3-Oxosteroid + NADH + H+ (R10422, EC 1.1.1.213, 1.1.1.357)
* 3alpha-Hydroxysteroid + NADP+ <=> 3-Oxosteroid + NADPH + H+ (R10423, EC 1.1.1.213, 1.1.1.357)
* Aldopyranose + NAD+ <=> Aldono-1,5-lactone + NADH + H+ (R10428, EC 1.1.1.359)
* Aldopyranose + NADP+ <=> Aldono-1,5-lactone + NADPH + H+ (R10429, EC 1.1.1.359)
* Hydrogen sulfide + NADP+ <=> Sulfur + NADPH + H+ (R10438, EC 1.8.1.18)
* 2 Caldariellaquinol + Oxygen + n H+ <=> 2 Caldariellaquinone + 2 H2O + n H+ (R10444, EC 7.1.1.4)
* dTDP-4-oxo-5-C-methyl-L-rhamnose + NADH + H+ <=> dTDP-5-dimethyl-L-lyxose + NAD+ (R10459, EC 1.1.1.-)
* L-Threonine + ATP + HCO3- + H+ <=> L-Threonylcarbamoyladenylate + Diphosphate + H2O (R10463, EC 2.7.7.87)
* 2-Heptyl-4(1H)-quinolone + NADH + H+ + Oxygen <=> 2-Heptyl-3-hydroxy-quinolone + NAD+ + H2O (R10467, EC 1.14.13.182)
* (1'S,5'S)-Averufin + NADPH + H+ + Oxygen <=> 1'-Hydroxyversicolorone + NADP+ + H2O (R10476)
* 1'-Hydroxyversicolorone + NADPH + H+ + Oxygen <=> Versiconal hemiacetal acetate + NADP+ + H2O (R10477)
* Versicolorone + NADPH + H+ + Oxygen <=> Versiconol acetate + NADP+ + H2O (R10478)
* Versicolorin B + Oxygen + NADPH + H+ <=> Versicolorin A + NADP+ + 2 H2O (R10479)
* 3-Benzylmalic acid + NAD+ <=> 2-Oxo-4-phenylbutyric acid + CO2 + NADH + H+ (R10502, EC 1.1.1.-)
* meso-2,3-Butanediol + NAD+ <=> (S)-Acetoin + NADH + H+ (R10504, EC 1.1.1.-)
* meso-2,3-Butanediol + NAD+ <=> (R)-Acetoin + NADH + H+ (R10505, EC 1.1.1.-)
* Hydrogen sulfide + Polysulfide(n) + NADP+ <=> Polysulfide(n+1) + NADPH + H+ (R10512, EC 1.8.1.19)
* 2-Oxo acid + CoA + 2 Oxidized ferredoxin <=> Acyl-CoA + CO2 + 2 Reduced ferredoxin + 2 H+ (R10516, EC 1.2.7.11)
* 2 NADH + 2 H+ + Oxygen <=> 2 NAD+ + 2 H2O (R10517, EC 1.6.3.2, 1.6.3.4)
* 2 NADPH + 2 H+ + Oxygen <=> 2 NADP+ + 2 H2O (R10518, EC 1.6.3.2)
* D-Glucose 6-phosphate + NAD+ <=> 3-Dehydro-D-glucose 6-phosphate + NADH + H+ (R10519, EC 1.1.1.361)
* D-Glucose 6-phosphate + NAD+ <=> D-Glucono-1,5-lactone 6-phosphate + NADH + H+ (R10520, EC 1.1.1.363, 1.1.1.388)
* (R)-2-Hydroxyacid + NADP+ <=> 2-Oxo acid + NADPH + H+ (R10528, EC 1.1.1.272)
* Long-chain aldehyde + [Protein]-L-cysteine + NADP+ <=> [Protein]-S-(long-chain-acyl)-L-cysteine + NADPH + H+ (R10549, EC 1.2.1.50)
* L-Glyceraldehyde + NADPH + H+ <=> Glycerol + NADP+ (R10563, EC 1.1.1.372)
* L-Galactonate + NAD+ <=> D-Galacturonate + NADH + H+ (R10565, EC 1.1.1.-)
* dTDP-6-deoxy-D-allose + NADP+ <=> dTDP-4-oxo-6-deoxy-D-allose + NADPH + H+ (R10573, EC 1.1.1.364)
* 4-Hydroxy-2,5-dimethylfuran-3(2H)-one + NADP+ <=> 4-Hydroxy-5-methyl-2-methylenefuran-3(2H)-one + NADPH + H+ (R10593, EC 1.3.1.105)
* Reduced coenzyme F420 + 2 Oxidized ferredoxin <=> Coenzyme F420 + 2 Reduced ferredoxin + 2 H+ (R10603, EC 1.5.7.2)
* Nicotinate D-ribonucleotide + Phenol <=> Nicotinate + Phenyl 5-phospho-alpha-D-ribofuranoside + H+ (R10608, EC 2.4.2.55)
* D-Glyceraldehyde + NADP+ + H2O <=> D-Glycerate + NADPH + H+ (R10615, EC 1.2.1.89)
* Narbomycin + 2 Reduced ferredoxin + 2 H+ + Oxygen <=> Neopikromycin + 2 Oxidized ferredoxin + H2O (R10626, EC 1.14.15.33, 1.14.13.185)
* Narbomycin + 4 Reduced ferredoxin + 4 H+ + 2 Oxygen <=> Novapikromycin + 4 Oxidized ferredoxin + 2 H2O (R10627, EC 1.14.15.33, 1.14.13.185)
* 10-Deoxymethymycin + 4 Reduced ferredoxin + 4 H+ + 2 Oxygen <=> Novamethymycin + 4 Oxidized ferredoxin + 2 H2O (R10628, EC 1.14.15.33, 1.14.13.185)
* NAD+ <=> Cyclic ADP-ribose + Nicotinamide + H+ (R10629, EC 3.2.2.6)
* NADP+ <=> 2'-Phospho-cyclic ADP-ribose + Nicotinamide + H+ (R10631, EC 2.4.99.20)
* 2'-Phospho-cyclic ADP-ribose + Nicotinate + H+ <=> Nicotinic acid adenine dinucleotide phosphate (R10632, EC 2.4.99.20)
* NAD+ + Histone N6-acetyl-L-lysine + H2O <=> Nicotinamide + Histone-L-lysine + O-Acetyl-ADP-ribose + H+ (R10633, EC 2.3.1.286)
* NAD+ + Protein N6-acetyl-L-lysine + H2O <=> Nicotinamide + Protein lysine + O-Acetyl-ADP-ribose + H+ (R10634, EC 2.3.1.286)
* alpha-NADH + H+ + Oxygen <=> NAD+ + Hydrogen peroxide (R10635, EC 1.6.3.5)
* alpha-NADPH + H+ + Oxygen <=> NADP+ + Hydrogen peroxide (R10636, EC 1.6.3.5)
* (Z)-Phenylacetaldehyde oxime + NADPH + Oxygen + H+ <=> Mandelonitrile + NADP+ + 2 H2O (R10637)
* 20-Oxo-5-O-beta-mycaminosyltylactone + 2 Reduced ferredoxin + 2 H+ + Oxygen <=> 5-O-beta-D-Mycaminosyltylonolide + 2 Oxidized ferredoxin + H2O (R10656, EC 1.14.15.34)
* dTDP-beta-L-evernosamine + NADPH + H+ + Oxygen <=> dTDP-N-hydroxy-beta-L-evernosamine + NADP+ + H2O (R10662, EC 1.14.13.187)
* dTDP-N-hydroxy-beta-L-evernosamine + NADPH + H+ + Oxygen <=> dTDP-2,3,6-trideoxy-3-C-methyl-4-O-methyl-3-nitroso-beta-L-arabino-hexopyranose + NADP+ + 2 H2O (R10663, EC 1.14.13.187)
* dTDP-beta-L-evernosamine + 2 NADPH + 2 H+ + 2 Oxygen <=> dTDP-2,3,6-trideoxy-3-C-methyl-4-O-methyl-3-nitroso-beta-L-arabino-hexopyranose + 2 NADP+ + 3 H2O (R10664, EC 1.14.13.187)
* UDP-2-acetamido-2,6-dideoxy-beta-L-talose + NADP+ <=> UDP-2-acetamido-2,6-dideoxy-beta-L-arabino-hexos-4-ulose + NADPH + H+ (R10665, EC 1.1.1.367)
* (E)-Phenylacetaldoxime + L-Cysteine + NADPH + Oxygen + H+ <=> S-(Phenylacetothiohydroximoyl)-L-cysteine + NADP+ + 2 H2O (R10670, EC 1.14.14.45, 1.14.-.-)
* (E)-4-Hydroxyphenylacetaldehyde oxime + L-Cysteine + NADPH + Oxygen + H+ <=> S-(Hydroxyphenylacetothiohydroximoyl)-L-cysteine + NADP+ + 2 H2O (R10672, EC 1.14.14.45)
* 2-Dehydro-3-deoxy-L-fuconate + NAD+ <=> 2,4-Diketo-3-deoxy-L-fuconate + NADH + H+ (R10690, EC 1.1.1.434, 1.1.1.-)
* 20,21-Diprenylterpendole J + 3 Oxygen + 3 NADPH + 3 H+ <=> Lolitrem E + 3 NADP+ + 4 H2O (R10692, EC 1.14.13.-)
* 20,21-Diprenylterpendole C + 3 Oxygen + 3 NADPH + 3 H+ <=> Lolitrem B + 3 NADP+ + 4 H2O (R10694, EC 1.14.13.-)
* Propane + NADH + H+ + Oxygen <=> Propan-2-ol + NAD+ + H2O (R10702, EC 1.14.13.227)
* Propan-2-ol + NAD+ <=> Acetone + NADH + H+ (R10703, EC 1.1.1.-)
* Acetone + NADPH + H+ + Oxygen <=> Methyl acetate + NADP+ + H2O (R10704, EC 1.14.13.226)
* Primary alcohol + 2 Ferricytochrome cL <=> Aldehyde + 2 Ferrocytochrome cL + 2 H+ (R10713, EC 1.1.2.7)
* (S)-Lactaldehyde + NAD+ <=> Methylglyoxal + NADH + H+ (R10715, EC 1.1.1.6)
* Propane-1,2-diol + NAD+ <=> Hydroxyacetone + NADH + H+ (R10717, EC 1.1.1.6)
* Methylglyoxal + NADH + H+ <=> Hydroxyacetone + NAD+ (R10718, EC 1.1.1.-)
* (2S)-2,3-Dihydroxypropane-1-sulfonate + NAD+ <=> (2S)-3-Sulfolactaldehyde + NADH + H+ (R10719, EC 1.1.1.373)
* 5-Methyl-1-naphthoate + NADPH + H+ + Oxygen <=> 3-Hydroxy-5-methyl-1-naphthoate + NADP+ + H2O (R10725, EC 1.14.13.189)
* (R)-2-Methylpyrrolidine + NADP+ <=> 2-Methyl-1-pyrroline + NADPH + H+ (R10730, EC 1.5.1.48)
* 3-Hexenal + NADH + H+ <=> 3-Hexenol + NAD+ (R10783, EC 1.1.1.1)
* UDP-N-acetyl-alpha-D-glucosamine + NAD+ <=> UDP-2-acetamido-3-dehydro-2-deoxy-alpha-D-glucopyranose + NADH + H+ (R10785, EC 1.1.1.374)
* (S)-2-Hydroxyacid + NADP+ <=> 2-Oxo acid + NADPH + H+ (R10786, EC 1.1.1.375)
* L-Arabinose + NADP+ <=> L-Arabinono-1,4-lactone + NADPH + H+ (R10787, EC 1.1.1.376)
* L-Rhamnose + NADP+ <=> L-Rhamnono-1,4-lactone + NADPH + H+ (R10788, EC 1.1.1.377, 1.1.1.378)
* L-Ornithine + NADPH + H+ + Oxygen <=> N5-Hydroxy-L-ornithine + NADP+ + H2O (R10789, EC 1.14.13.195, 1.14.13.196)
* L-Ornithine + NADH + H+ + Oxygen <=> N5-Hydroxy-L-ornithine + NAD+ + H2O (R10790, EC 1.14.13.196)
* 2-Hydroxy-5-methyl-1-naphthoate + 2 Reduced ferredoxin + 2 H+ + Oxygen <=> 2,7-Dihydroxy-5-methyl-1-naphthoate + 2 Oxidized ferredoxin + H2O (R10796, EC 1.14.15.31)
* Dihydrosanguinarine + NAD+ <=> Sanguinarine + NADH + H+ (R10798, EC 1.3.1.107)
* Dihydrosanguinarine + NADP+ <=> Sanguinarine + NADPH + H+ (R10799, EC 1.3.1.107)
* Dihydrochelirubine + NAD+ <=> Chelirubine + NADH + H+ (R10800, EC 1.3.1.107)
* Dihydrochelirubine + NADP+ <=> Chelirubine + NADPH + H+ (R10801, EC 1.3.1.107)
* Very-long-chain (3R)-3-hydroxyacyl-CoA + NADP+ <=> Very-long-chain 3-oxoacyl-CoA + NADPH + H+ (R10826, EC 1.1.1.330)
* Very-long-chain acyl-CoA + NADP+ <=> Very-long-chain trans-2,3-dehydroacyl-CoA + NADPH + H+ (R10828, EC 1.3.1.93)
* D-Galacturonate + NAD+ <=> D-Galactaro-1,5-lactone + NADH + H+ (R10841, EC 1.1.1.203)
* D-Glucuronate + NAD+ <=> D-Glucaro-1,5-lactone + NADH + H+ (R10842, EC 1.1.1.203)
* L-Gulonate + NAD+ <=> D-Fructuronate + NADH + H+ (R10848, EC 1.1.1.380)
* L-Allothreonine + NADP+ <=> L-2-Amino-3-oxobutanoic acid + NADPH + H+ (R10851, EC 1.1.1.381)
* L-Allothreonine + NADP+ <=> Aminoacetone + CO2 + NADPH + H+ (R10852, EC 1.1.1.381)
* D-Glyceraldehyde 3-phosphate + NAD+ + H2O <=> 3-Phospho-D-glycerate + NADH + H+ (R10860, EC 1.2.1.90)
* 3,6-Anhydro-alpha-L-galactopyranose + NAD+ + H2O <=> 3,6-Anhydro-L-galactonate + NADH + H+ (R10861, EC 1.2.1.92)
* 3,6-Anhydro-alpha-L-galactopyranose + NADP+ + H2O <=> 3,6-Anhydro-L-galactonate + NADPH + H+ (R10862, EC 1.2.1.92)
* Mycinamicin VIII + NADPH + Oxygen + H+ <=> Mycinamicin VII + NADP+ + H2O (R10875, EC 1.14.13.-)
* Mycinamicin IV + NADPH + Oxygen + H+ <=> Mycinamicin V + NADP+ + H2O (R10877, EC 1.14.13.-)
* Mycinamicin V + NADPH + Oxygen + H+ <=> Mycinamicin II + NADP+ + H2O (R10878, EC 1.14.13.-)
* Mycinamicin IV + NADPH + Oxygen + H+ <=> Mycinamicin I + NADP+ + H2O (R10879, EC 1.14.13.-)
* Nocardicin C + 4 Reduced ferredoxin + 4 H+ + 2 Oxygen <=> Nocardicin A + 4 Oxidized ferredoxin + 3 H2O (R10882, EC 1.14.15.43, 1.14.13.-)
* beta-D-Glucose 6-phosphate + NAD+ <=> D-Glucono-1,5-lactone 6-phosphate + NADH + H+ (R10907, EC 1.1.1.363, 1.1.1.388)
* Hydroxylamine + 2 Ferricytochrome c <=> Nitroxyl + 2 Ferrocytochrome c + 2 H+ (R10913, EC 1.7.3.6)
* Nitroxyl + 2 Ferrocytochrome c + Oxygen + H+ <=> Nitrite + 2 Ferricytochrome c + H2O (R10914, EC 1.7.3.6)
* (R)-2,3-Dihydroxy-3-methylbutanoate + NAD+ <=> (S)-2-Acetolactate + NADH + H+ (R10916, EC 1.1.1.382, 1.1.1.383)
* L-Dihydroanticapsin + NAD+ <=> L-Anticapsin + NADH + H+ (R10917, EC 1.1.1.385)
* (R)-Ipsdienol + NAD+ <=> Ipsdienone + NADH + H+ (R10918, EC 1.1.1.386)
* (R)-Ipsdienol + NADP+ <=> Ipsdienone + NADPH + H+ (R10919, EC 1.1.1.386)
* Eicosanoyl-CoA + Ferrocytochrome b5 + Oxygen + 2 H+ <=> (Z)-Icos-5-enoyl-CoA + Ferricytochrome b5 + 2 H2O (R10926, EC 1.14.19.10)
* LysW-L-glutamyl 5-phosphate + NADPH + H+ <=> LysW-L-glutamate 5-semialdehyde + NADP+ + Orthophosphate (R10931, EC 1.2.1.106)
* Tetracenomycin B2 + 2 Oxygen + H2O + 2 NADPH + 2 H+ <=> 8-Demethyltetracenomycin C + 2 NADP+ + 2 H2O (R10954, EC 1.14.13.200)
